reduced coenzyme F420-(gamma-L-Glu)(n) (cpd43429) in ModelSEED biochemistry

Formed in:
- 2 H+ + 5,10-Methylenetetrahydromethanopterin + oxidized coenzyme F420-(gamma-L-Glu)(n) <=> 5,10-Methenyltetrahydromethanopterin + reduced coenzyme F420-(gamma-L-Glu)(n) (rxn49087)
- H+ + 5-Methyl-H4MPT + oxidized coenzyme F420-(gamma-L-Glu)(n) <=> 5,10-Methylenetetrahydromethanopterin + reduced coenzyme F420-(gamma-L-Glu)(n) (rxn49390)
- H+ + H2 + oxidized coenzyme F420-(gamma-L-Glu)(n) <=> reduced coenzyme F420-(gamma-L-Glu)(n) (rxn49570)
- H+ + D-glucose-6-phosphate + oxidized coenzyme F420-(gamma-L-Glu)(n) <=> 6-phospho-D-glucono-1-5-lactone + reduced coenzyme F420-(gamma-L-Glu)(n) (rxn49782)
- H+ + a quinol + oxidized coenzyme F420-(gamma-L-Glu)(n) <=> a_quinone + reduced coenzyme F420-(gamma-L-Glu)(n) (rxn51035)
- H+ + Secondary alcohol + oxidized coenzyme F420-(gamma-L-Glu)(n) <=> a ketone + reduced coenzyme F420-(gamma-L-Glu)(n) (rxn51036)
- Formate + 2 H+ + oxidized coenzyme F420-(gamma-L-Glu)(n) <=> CO2 + reduced coenzyme F420-(gamma-L-Glu)(n) (rxn51598)
- 3 H2O + 2 H+ + H2S + 3 oxidized coenzyme F420-(gamma-L-Glu)(n) <=> Sulfite + 3 reduced coenzyme F420-(gamma-L-Glu)(n) (rxn51608)
- H+ + Tetracycline + oxidized coenzyme F420-(gamma-L-Glu)(n) <=> 12-Dehydrotetracycline + reduced coenzyme F420-(gamma-L-Glu)(n) (rxn52948)
- H+ + Oxytetracycline + oxidized coenzyme F420-(gamma-L-Glu)(n) <=> 5a,11a-Dehydrooxytetracycline + reduced coenzyme F420-(gamma-L-Glu)(n) (rxn52949)
- 4 H+ + CoM + HTP + 2 reduced [2Fe-2S]-[ferredoxin] + 2 oxidized coenzyme F420-(gamma-L-Glu)(n) <=> CoM-S-S-CoB + 2 oxidized [2Fe-2S]-[ferredoxin] + 2 reduced coenzyme F420-(gamma-L-Glu)(n) (rxn53959)
- H+ + Bilirubin + oxidized coenzyme F420-(gamma-L-Glu)(n) <=> Biliverdin + reduced coenzyme F420-(gamma-L-Glu)(n) (rxn54025)
Consumed in:
- NADP + reduced coenzyme F420-(gamma-L-Glu)(n) <=> NADPH + 2 H+ + oxidized coenzyme F420-(gamma-L-Glu)(n) (rxn50000)
- O2 + 2 reduced coenzyme F420-(gamma-L-Glu)(n) <=> 2 H2O + 2 H+ + 2 oxidized coenzyme F420-(gamma-L-Glu)(n) (rxn51047)
- 2 oxidized [2Fe-2S]-[ferredoxin] + reduced coenzyme F420-(gamma-L-Glu)(n) <=> 3 H+ + 2 reduced [2Fe-2S]-[ferredoxin] + oxidized coenzyme F420-(gamma-L-Glu)(n) (rxn51530)
- Methanophenazine + reduced coenzyme F420-(gamma-L-Glu)(n) <=> H+ + Dihydromethanophenazine + oxidized coenzyme F420-(gamma-L-Glu)(n) (rxn53759)